Formononetin
KEGG compound C00858

Properties:
* Formula: C16H12O4
* Exact mass: 268.0736
* Mol weight: 268.26

Reactions:
* Formononetin + [Reduced NADPH---hemoprotein reductase] + Oxygen <=> Calycosin + [Oxidized NADPH---hemoprotein reductase] + H2O (R03006, EC 1.14.14.88)
* Formononetin + [Reduced NADPH---hemoprotein reductase] + Oxygen <=> 2'-Hydroxyformononetin + [Oxidized NADPH---hemoprotein reductase] + H2O (R06560, EC 1.14.14.89, 1.14.14.90)
* Daidzein + S-Adenosyl-L-methionine <=> Formononetin + S-Adenosyl-L-homocysteine (R06564, EC 2.1.1.46, 2.1.1.212)
* 2,7-Dihydroxy-4'-methoxyisoflavanone <=> Formononetin + H2O (R07723, EC 4.2.1.105)
* Formononetin + UDP-glucose <=> Ononin + UDP (R07729, EC 2.4.1.170)
* Ononin <=> Formononetin (R07733)

Pathways:
* Isoflavonoid biosynthesis (map00943)
* Biosynthesis of phenylpropanoids (map01061)
* Metabolic pathways (map01100)
* Biosynthesis of secondary metabolites (map01110)

Modules:
* Pterocarpan biosynthesis, daidzein => medicarpin (M00942)

Classification:
* Lipids > PK  Polyketides > PK12 Flavonoids > PK1205 Isoflavonoids
* Phytochemical compounds > Flavonoids > Isoflavonoids > Isoflavones
* Dietary phytochemicals [br08012.html] > Flavonoids

Cross-references:
* CAS: 485-72-3
* PubChem: 4115
* LIPIDMAPS: LMPK12050037
* KNApSAcK: C00002525
* NIKKAJI: J12.525C
